5'-phosphopolynucleotide 5'-phosphohydrolase
KEGG reaction R02249

Equation:
5'-Phosphopolynucleotide + H2O <=> Polynucleotide + Orthophosphate

Compounds:
- H2O (C00001, H2O)
- Orthophosphate (C00009, H3PO4)
- Polynucleotide (C00419, C10H17O10PR2(C5H8O6PR)n)
- 5'-Phosphopolynucleotide (C03475, C10H18O13P2R2(C5H8O6PR)n)

Substrate-product pairs:
- Polynucleotide / 5'-Phosphopolynucleotide (RC00017)

Enzymes:
- polynucleotide 5'-phosphatase (EC 3.1.3.33)

Cross-references:
- RHEA: 67775 67779
